MNXR132869: reaction in the MetaNetX namespace

Reaction: NADH + H(+) + 2,6-dichloroindophenol = Reduced 2,6-Dichlorophenolindophenol + NAD(+)
Mass and charge balanced.
Compounds:
- NADH (MNXM10; chebi:57945), C21H27N7O14P2, charge -2, SMILES NC(=O)C1=CN([C@@H]2O[C@H](COP(=O)([O-])OP(=O)([O-])OC[C@H]3O[C@@H](N4C=NC5=C4N=CN=C5N)[C@H](O)[C@@H]3O)[C@@H](O)[C@H]2O)C=CC1
- H(+) (MNXM1; mnx:PROTON), H, charge 1, SMILES [H+]
- 2,6-dichloroindophenol (MNXM4271; chebi:945), C12H7Cl2NO2, charge 0, SMILES O=C1C(Cl)=CC(=NC2=CC=C(O)C=C2)C=C1Cl
- Reduced 2,6-Dichlorophenolindophenol (MNXM3706; chebi:179421), C12H9Cl2NO2, charge 0, SMILES OC1=CC=C(NC2=CC(Cl)=C(O)C(Cl)=C2)C=C1
- NAD(+) (MNXM8; chebi:57540), C21H26N7O14P2, charge -1, SMILES NC(=O)C1=CC=C[N+]([C@@H]2O[C@H](COP(=O)([O-])OP(=O)([O-])OC[C@H]3O[C@@H](N4C=NC5=C4N=CN=C5N)[C@H](O)[C@@H]3O)[C@@H](O)[C@H]2O)=C1
EC numbers: 1.1.1; 1.1.1.328 (nicotine blue oxidoreductase); 1.10.5.1 (ribosyldihydronicotinamide dehydrogenase (quinone)); 1.14.13.7 (phenol 2-monooxygenase (NADPH)); 1.18.1.2 (ferredoxin--NADP(+) reductase); 1.6.5.2 (NAD(P)H dehydrogenase (quinone)); 1.6.99.3 (Deleted entry); 1.7

The same reaction in each source database:
- SABIO-RK 6671: NADH + H+ + 2,6-Dichloroindophenol = NAD+ + Reduced 2,6-dichlorophenolindophenol
